LINC01004 (Homo sapiens): relations recorded in Comparative Toxicogenomics Database

LINC01004 is affected by (+)-catechin [PMID 24763279]; Lactic Acid [PMID 30851411]; N,N-diethyl-m-toluamide [PMID 28991164]; S-(1,2-dichlorovinyl)-L-cysteine [PMID 35811015]; aristolochic acid A [PMID 33212167]; butanal [PMID 26079696]; fipronil [PMID 28991164]; formaldehyde [PMID 27905399]; lipopolysaccharide [PMID 35811015]; valproic acid [PMID 27188386]; vorinostat [PMID 27188386].